MNXR115706: arginine-tRNA ligase

Reaction: diphosphate (MNXM11) + an L-arginyl-[tRNAArg] (MNXM162827) + AMP (MNXM728294) = ATP (MNXM3) + L-arginine (MNXM739527) + a tRNAArg (MNXM90751)
Not balanced or not checked.
Compounds:
- diphosphate (MNXM11; chebi:33019), HO7P2, charge -3, SMILES [H]OP(=O)([O-])OP(=O)([O-])[O-]
- an L-arginyl-[tRNAArg] (MNXM162827; metacycM:Charged-ARG-tRNAs), C34H48N15O22P3*, charge -1, SMILES [*]OP(=O)([O-])OC[C@H]1O[C@@H](N2C=CC(N)=NC2=O)[C@H](O)[C@@H]1OP(=O)([O-])OC[C@H]1O[C@@H](N2C=CC(N)=NC2=O)[C@H](O)[C@@H]1OP(=O)([O-])OC[C@H]1O[C@@H](N2C=NC3=C(N)N=CN=C32)[C@H](OC(=O)[C@@H]([NH3+])CCCNC(N)=[NH2+])[C@@H]1O
- AMP (MNXM728294; chebi:456215), C10H12N5O7P, charge -2, SMILES NC1=NC=NC2=C1N=CN2[C@@H]1O[C@H](COP(=O)([O-])[O-])[C@@H](O)[C@H]1O
- ATP (MNXM3; chebi:30616), C10H12N5O13P3, charge -4, SMILES NC1=NC=NC2=C1N=CN2[C@@H]1O[C@H](COP(=O)([O-])OP(=O)([O-])OP(=O)([O-])[O-])[C@@H](O)[C@H]1O
- L-arginine (MNXM739527; chebi:32682), C6H15N4O2, charge 1, SMILES NC(=[NH2+])NCCC[C@H]([NH3+])C(=O)[O-]
- a tRNAArg (MNXM90751; metacycM:ARG-tRNAs), C28H34N11O21P3*, charge -3, SMILES [*]OP(=O)([O-])OC[C@H]1O[C@@H](N2C=CC(N)=NC2=O)[C@H](O)[C@@H]1OP(=O)([O-])OC[C@H]1O[C@@H](N2C=CC(N)=NC2=O)[C@H](O)[C@@H]1OP(=O)([O-])OC[C@H]1O[C@@H](N2C=NC3=C(N)N=CN=C32)[C@H](O)[C@@H]1O
EC numbers: 6.1.1.19 (arginine--tRNA ligase)

The same reaction in each source database:
- MetaCyc ARGININE--TRNA-LIGASE-RXN: a tRNAArg + L-arginine + ATP => an L-arginyl-[tRNAArg] + diphosphate + AMP
- ModelSEED rxn19182 (arginine-tRNA ligase; ARGININE--TRNA-LIGASE-RXN.c; L-arginine:tRNAArg ligase (AMP-forming); arginine translase; arginine-tRNA synthetase; arginyl transfer ribonucleic acid synthetase; arginyl-tRNA synthetase; arginyl-transfer RNA synthetase; arginyl-transfer ribonucleate synthetase): ATP + L-Arginine + ARG-tRNAs = PPi + AMP + H+ + Charged-ARG-tRNAs
- ModelSEED rxn38045 (ARGININE--TRNA-LIGASE-RXN.d; L-arginine:tRNAArg ligase (AMP-forming); arginine translase; arginine-tRNA ligase; arginine-tRNA synthetase; arginyl transfer ribonucleic acid synthetase; arginyl-tRNA synthetase; arginyl-transfer RNA synthetase; arginyl-transfer ribonucleate synthetase): ATP + L-Arginine + ARG-tRNAs = PPi + AMP + H+ + Charged-ARG-tRNAs
